iJN1463: Biomass and maintenance functions
Organism: Pseudomonas putida KT2440
4 reactions and 1 gene.

- 0.000223 10-Formyltetrahydrofolate [cytosol] + 0.000223 [2Fe-2S] iron-sulfur cluster [cytosol] + 0.000223 [4Fe-4S] iron-sulfur cluster [cytosol] + 0.000223 5-Methyltetrahydrofolate [cytosol] + 0.000279 Acetyl-CoA [cytosol] + 0.598267 L-Alanine [cytosol] + 0.000223 S-Adenosyl-L-methionine [cytosol] + 0.354251 L-Arginine [cytosol] + 0.158931 L-Asparagine [cytosol] + 0.284685 L-Aspartate [cytosol] + 46.9189 ATP [cytosol] + 0.000223 Biotinyl 5 AMP [cytosol] + 0.004226 Calcium [cytosol] + 0.000223 Chorismate [cytosol] + 0.004226 Chloride [cytosol] + 0.000167 Coenzyme A [cytosol] + 0.002817 Co2+ [cytosol] + 0.159783 CTP [cytosol] + 0.002817 Copper [cytosol] + 0.055652 L-Cysteine [cytosol] + 0.010804 DATP [cytosol] + 0.01721 DCTP [cytosol] + 0.017423 DGTP [cytosol] + 0.010854 DTTP [cytosol] + 0.000223 Flavin adenine dinucleotide oxidized [cytosol] + 0.00634 Fe2+ [cytosol] + 0.00634 Iron (Fe3+) [cytosol] + 0.251507 L-Glutamine [cytosol] + 0.301809 L-Glutamate [cytosol] + 0.431309 Glycine [cytosol] + 0.210704 GTP [cytosol] + 41.3974 H2O [cytosol] + 0.000223 Heme O [cytosol] + 0.126289 L-Histidine [cytosol] + 0.244551 L-Isoleucine [cytosol] + 0.158509 Potassium [cytosol] + 0.628769 L-Leucine [cytosol] + 3e-06 Lipoate (protein bound) [cytosol] + 0.180336 L-Lysine [cytosol] + 3.1e-05 Malonyl CoA [cytosol] + 0.122008 L-Methionine [cytosol] + 0.007044 Magnesium [cytosol] + 0.000223 5,10-Methylenetetrahydrofolate [cytosol] + 0.002817 Molybdate [cytosol] + 0.012699 Two disacharide linked murein units, pentapeptide crosslinked tetrapeptide (A2pm->D-ala) (middle of chain) [periplasm] + 0.003522 Sodium [cytosol] + 0.001786 Nicotinamide adenine dinucleotide [cytosol] + 4.4e-05 Nicotinamide adenine dinucleotide - reduced [cytosol] + 0.000111 Nicotinamide adenine dinucleotide phosphate [cytosol] + 0.000335 Nicotinamide adenine dinucleotide phosphate - reduced [cytosol] + 0.010567 Ammonium [cytosol] + 0.002817 Nickel [cytosol] + 0.00858 Phosphatidylethanolamine (dihexadecanoyl, n-C16:0) [cytosol] + 0.042623 Phosphatidylethanolamine (dihexadec-9enoyl, n-C16:1) [cytosol] + 0.002855 Phosphatidylethanolamine (dioctadecanoyl, n-C18:0) [cytosol] + 0.019426 Phosphatidylethanolamine (dioctadec-11-enoyl, n-C18:1) [cytosol] + 0.004743 Phosphatidylglycerol (dihexadecanoyl, n-C16:0) [cytosol] + 0.023561 Phosphatidylglycerol (dihexadec-9-enoyl, n-C16:1) [cytosol] + 0.001578 Phosphatidylglycerol (dioctadecanoyl, n-C18:0) [cytosol] + 0.010738 Phosphatidylglycerol (dioctadec-11-enoyl, n-C18:1) [cytosol] + 0.191038 L-Phenylalanine [cytosol] + 0.000223 Protoheme [cytosol] + 0.011635 Phospho 6 heptosyl 1 3 ethanolaminephosphate 2 phospho 4 heptosyl 1 5 kdo2 lipidA [cytosol] + 0.26328 L-Proline [cytosol] + 0.03327 Putrescine [cytosol] + 0.000223 Pyridoxal 5'-phosphate [cytosol] + 0.000223 Ubiquinol-8 [cytosol] + 0.000223 Riboflavin [cytosol] + 0.301274 L-Serine [cytosol] + 0.000223 Siroheme [cytosol] + 0.003522 Sulfate [cytosol] + 9.8e-05 Succinyl-CoA [cytosol] + 0.000223 5,6,7,8-Tetrahydrofolate [cytosol] + 0.256324 L-Threonine [cytosol] + 0.077592 L-Tryptophan [cytosol] + 0.135921 L-Tyrosine [cytosol] + 5.5e-05 Undecaprenyl diphosphate [cytosol] + 0.143215 UTP [cytosol] + 0.389034 L-Valine [cytosol] + 0.002817 Zinc [cytosol] => 46.7502 ADP [cytosol] + 46.7502 H+ [cytosol] + 46.7467 Phosphate [cytosol] + 0.73868 Diphosphate [cytosol]. Biomass P putida KT2440  aa DNA RNA ATP murein FA ions, no gene assigned.
- 0.000223 10-Formyltetrahydrofolate [cytosol] + 0.000223 [2Fe-2S] iron-sulfur cluster [cytosol] + 0.000223 [4Fe-4S] iron-sulfur cluster [cytosol] + 0.000223 5-Methyltetrahydrofolate [cytosol] + 0.000279 Acetyl-CoA [cytosol] + 0.000223 Adenosylcobalamin [cytosol] + 0.598267 L-Alanine [cytosol] + 0.000223 S-Adenosyl-L-methionine [cytosol] + 0.354251 L-Arginine [cytosol] + 0.158931 L-Asparagine [cytosol] + 0.284685 L-Aspartate [cytosol] + 46.9189 ATP [cytosol] + 0.000223 Bis-molybdopterin guanine dinucleotide [cytosol] + 0.000223 Biotinyl 5 AMP [cytosol] + 0.004226 Calcium [cytosol] + 0.000223 Chorismate [cytosol] + 0.004226 Chloride [cytosol] + 1.8e-05 Cardiolipin (tetratetradecanoyl, n-C14:0) [periplasm] + 0.000578 Cardiolipin (tetrahexadecanoyl, n-C16:0) [periplasm] + 0.002873 Cardiolipin (tetrahexadec-9-enoyl, n-C16:1) [periplasm] + 0.000192 Cardiolipin (tetraoctadecanoyl, n-C18:0) [periplasm] + 0.001309 Cardiolipin (tetraoctadec-11-enoyl, n-C18:1) [periplasm] + 0.000167 Coenzyme A [cytosol] + 0.002817 Co2+ [cytosol] + 0.00041 Cyclopropane phosphatidylethanolamine (dihexadec-9,10-cyclo-anoyl, n-C16:0 cyclo) [cytosol] + 0.000226 Cyclopropane phosphatidylglycerol (dihexadec-9,10-cyclo-anoyl, n-C16:0 cyclo) [cytosol] + 0.159783 CTP [cytosol] + 0.002817 Copper [cytosol] + 0.055652 L-Cysteine [cytosol] + 0.010804 DATP [cytosol] + 0.01721 DCTP [cytosol] + 0.017423 DGTP [cytosol] + 0.010854 DTTP [cytosol] + 0.000223 Flavin adenine dinucleotide oxidized [cytosol] + 0.00634 Fe2+ [cytosol] + 0.00634 Iron (Fe3+) [cytosol] + 0.251507 L-Glutamine [cytosol] + 0.301809 L-Glutamate [cytosol] + 0.431309 Glycine [cytosol] + 0.000223 Reduced glutathione [cytosol] + 0.210704 GTP [cytosol] + 41.3974 H2O [cytosol] + 0.000223 Heme O [cytosol] + 0.126289 L-Histidine [cytosol] + 0.244551 L-Isoleucine [cytosol] + 0.158509 Potassium [cytosol] + 0.628769 L-Leucine [cytosol] + 0.000223 Lipoate (protein bound) [cytosol] + 0.008696 Lipopolysacharide LPS from P putida KT2440 [extracellular space] + 0.180336 L-Lysine [cytosol] + 3.1e-05 Malonyl CoA [cytosol] + 0.122008 L-Methionine [cytosol] + 0.007044 Magnesium [cytosol] + 0.000223 5,10-Methylenetetrahydrofolate [cytosol] + 0.002817 Manganese [cytosol] + 0.002817 Molybdate [cytosol] + 0.000223 Molybdopterin guanine dinucleotide [cytosol] + 0.001979 Two linked disacharide tripeptide murein units (uncrosslinked, middle of chain) [periplasm] + 0.000326 Two disacharide linked murein units, tripeptide crosslinked tetrapeptide (A2pm->D-ala) (middle of chain) [periplasm] + 0.007917 Two linked disacharide tetrapeptide murein units (uncrosslinked, middle of chain) [periplasm] + 0.002941 Two disacharide linked murein units, tetrapeptide corsslinked tetrapeptide (A2pm->D-ala) (middle of chain) [periplasm] + 6.6e-05 Three disacharide linked murein units (tetrapeptide crosslinked tetrapeptide (A2pm->D-ala) & tetrapeptide corsslinked tetrapeptide (A2pm->D-ala)) (middle of chain) [periplasm] + 0.003522 Sodium [cytosol] + 0.001786 Nicotinamide adenine dinucleotide [cytosol] + 4.4e-05 Nicotinamide adenine dinucleotide - reduced [cytosol] + 0.000111 Nicotinamide adenine dinucleotide phosphate [cytosol] + 0.000335 Nicotinamide adenine dinucleotide phosphate - reduced [cytosol] + 0.010567 Ammonium [cytosol] + 0.002817 Nickel [cytosol] + 0.000251 Phosphatidylethanolamine (ditetradecanoyl, n-C14:0) [cytosol] + 0.007882 Phosphatidylethanolamine (dihexadecanoyl, n-C16:0) [cytosol] + 0.039155 Phosphatidylethanolamine (dihexadec-9enoyl, n-C16:1) [cytosol] + 0.002622 Phosphatidylethanolamine (dioctadecanoyl, n-C18:0) [cytosol] + 0.017845 Phosphatidylethanolamine (dioctadec-11-enoyl, n-C18:1) [cytosol] + 0.000138 Phosphatidylglycerol (ditetradecanoyl, n-C14:0) [cytosol] + 0.004354 Phosphatidylglycerol (dihexadecanoyl, n-C16:0) [cytosol] + 0.021632 Phosphatidylglycerol (dihexadec-9-enoyl, n-C16:1) [cytosol] + 0.001449 Phosphatidylglycerol (dioctadecanoyl, n-C18:0) [cytosol] + 0.009859 Phosphatidylglycerol (dioctadec-11-enoyl, n-C18:1) [cytosol] + 0.191038 L-Phenylalanine [cytosol] + 0.000223 Protoheme [cytosol] + 0.000223 Reduced pyrroloquinoline-quinone [cytosol] + 0.26328 L-Proline [cytosol] + 0.03327 Putrescine [cytosol] + 0.000223 Pyridoxal 5'-phosphate [cytosol] + 0.000223 Pyoverdine P putida specific [extracellular space] + 0.000223 Ubiquinol-8 [cytosol] + 0.000223 Riboflavin [cytosol] + 0.301274 L-Serine [cytosol] + 0.000223 Siroheme [cytosol] + 0.003522 Sulfate [cytosol] + 9.8e-05 Succinyl-CoA [cytosol] + 0.000223 5,6,7,8-Tetrahydrofolate [cytosol] + 0.000223 Tetrahydromonapterin [cytosol] + 0.000223 Thiamine diphosphate [cytosol] + 0.256324 L-Threonine [cytosol] + 0.077592 L-Tryptophan [cytosol] + 0.135921 L-Tyrosine [cytosol] + 5.5e-05 Undecaprenyl diphosphate [cytosol] + 0.143215 UTP [cytosol] + 0.389034 L-Valine [cytosol] + 0.002817 Zinc [cytosol] => 46.7502 ADP [cytosol] + 46.7502 H+ [cytosol] + 46.7467 Phosphate [cytosol] + 0.73868 Diphosphate [cytosol]. Biomass P putida KT2440  aa DNA RNA ATP murein FA ions soluble, no gene assigned.
- ATP + H2O => ADP + H+ + Phosphate in the cytosol. Nucleoside-triphosphatase (ATP) (EC 3.6.1.5, 3.6.3.34, 3.6.3.20, 3.6.3.53, 3.6.3.8, 3.6.3.32, 3.6.4.12, 3.6.3.48, 3.6.3.40, 3.6.3.9, 3.6.3.23, 3.6.3.22, 3.6.3.54, 3.6.3.1, 3.6.1.8, 3.6.3.29, 3.6.3.17, 3.6.3.50, 3.6.3.39, 3.6.3.19, 3.6.3.4, 3.6.3.35, 3.6.3.16, 3.6.4.4, 3.6.3.37, 3.6.4.8, 3.6.3.31, 3.6.3.6, 3.6.4.5, 3.6.3.52, 3.6.3.2, 3.6.3.14, 3.6.3.51, 3.6.3.25, 3.6.3.38, 3.6.3.33, 3.6.3.43, 3.6.4.10, 3.6.4.13, 3.6.3.3, 3.6.3.10, 3.6.3.24, 3.6.3.44, 3.6.3.15, 3.6.3.5, 3.6.1.3, 3.6.1.15, 3.6.4.2, 3.6.4.3, 3.6.3.42, 3.6.3.11, 3.6.3.28, 3.6.3.30, 3.6.4.1, 3.6.4.11, 3.6.3.47, 3.6.4.6, 3.6.3.36, 3.6.3.21, 3.6.3.12, 3.6.3.18, 3.6.3.26, 3.6.3.27, 3.6.3.7, 3.6.4.9, 3.6.4.7, 3.6.3.46, 3.6.3.41, 3.6.3.49), encoded by rsgA [PP_4903]. Rhea 13066, 13065; KEGG R00086; MetaNetX MNXR96131.
- ATP + H2O => ADP + H+ + Phosphate in the cytosol. ATP maintenance requirement (EC 3.6.1.5, 3.6.3.34, 3.6.3.20, 3.6.3.53, 3.6.3.8, 3.6.3.32, 3.6.4.12, 3.6.3.48, 3.6.3.40, 3.6.3.9, 3.6.3.23, 3.6.3.22, 3.6.3.54, 3.6.3.1, 3.6.1.8, 3.6.3.29, 3.6.3.17, 3.6.3.50, 3.6.3.39, 3.6.3.19, 3.6.3.4, 3.6.3.35, 3.6.3.16, 3.6.4.4, 3.6.3.37, 3.6.4.8, 3.6.3.31, 3.6.3.6, 3.6.4.5, 3.6.3.52, 3.6.3.2, 3.6.3.14, 3.6.3.51, 3.6.3.25, 3.6.3.38, 3.6.3.33, 3.6.3.43, 3.6.4.10, 3.6.4.13, 3.6.3.3, 3.6.3.10, 3.6.3.24, 3.6.3.44, 3.6.3.15, 3.6.3.5, 3.6.1.3, 3.6.1.15, 3.6.4.2, 3.6.4.3, 3.6.3.42, 3.6.3.11, 3.6.3.28, 3.6.3.30, 3.6.4.1, 3.6.4.11, 3.6.3.47, 3.6.4.6, 3.6.3.36, 3.6.3.21, 3.6.3.12, 3.6.3.18, 3.6.3.26, 3.6.3.27, 3.6.3.7, 3.6.4.9, 3.6.4.7, 3.6.3.46, 3.6.3.41, 3.6.3.49), no gene assigned. Rhea 13066, 13065; KEGG R00086; MetaNetX MNXR96131.